quinolinate phosphoribosyltransferase (Nicotinate-nucleotide pyrophosphorylase [carboxylating], nadC, UniProt P30011)

Organism: Escherichia coli K-12
EC: 2.4.2.19
Copies in the complex: 2

Function
Involved in catalytic activity. Involved in the catabolism of quinolinic acid (QA).

Reactions catalysed
Quinolinic acid + Hydrogen Ion + Phosphoribosyl pyrophosphate => Carbon dioxide + Pyrophosphate + nicotinate β-D-ribonucleotide